Glycine and Serine Metabolism in Methanosarcina barkeri str. Fusaro
Subsystem of iAF692, a genome-scale metabolic model of Methanosarcina barkeri str. Fusaro. It holds 6 reactions and 10 genes.

- 3-Phospho-D-glycerate + NAD+ -> 3-Phosphohydroxypyruvate + H+ + NADH in the cytosol. Phosphoglycerate dehydrogenase (EC 1.1.1.95), encoded by Mbar_A1431.
- 3-Phosphohydroxypyruvate + L-Glutamate -> 2-Oxoglutarate + O-Phospho-L-serine in the cytosol. Phosphoserine transaminase (EC 2.6.1.52), encoded by Mbar_A1294.
- H2O + O-Phospho-L-serine -> Phosphate + L-Serine in the cytosol. Phosphoserine phosphatase (L-serine) (EC 3.1.3.3), encoded by Mbar_A3182 or Mbar_A1094 or Mbar_A1590 or Mbar_A1093.
- L-Serine + 5,6,7,8-Tetrahydrofolate -> Glycine + H2O + 5,10-Methylenetetrahydrofolate in the cytosol. Glycine hydroxymethyltransferase, reversible (EC 2.1.2.1), encoded by Mbar_A2316.
- ATP + Glycine + TRNA(Gly) -> AMP + Glycyl-tRNA(Gly) + Diphosphate in the cytosol. Glycyl-tRNA synthetase (EC 6.1.1.14), encoded by Mbar_A1209.
- ATP + L-Serine + TRNA(Ser) -> AMP + Diphosphate + L-Seryl-tRNA(Ser) in the cytosol. Seryl-tRNA synthetase (EC 6.1.1.11), encoded by Mbar_A0541 or Mbar_A2126.